N(7)-methylguanine-tRNA biosynthesis in Thermotoga maritima (strain ATCC 43589 / DSM 3109 / JCM 10099 / NBRC 100826 / MSB8)

Class: tRNA modification

Member: tRNA (guanine-N(7)-)-methyltransferase, gene trmB (TM_0925), UniProt Q9X027, EC 2.1.1.33
  guanosine(46) in tRNA + S-adenosyl-L-methionine = N(7)-methylguanosine(46) in tRNA + S-adenosyl-L-homocysteine [RHEA:42708]
  Evidence for the pathway: by sequence model
